MNXR195168: laccase

Reaction: acetosyringone (MNXM40064) + O2 (MNXM735438) = Acceptor (MNXM8975) + 2 H2O (WATER)
Not balanced or not checked.
Compounds:
- acetosyringone (MNXM40064; chebi:2404), C10H12O4, charge 0, SMILES COC1=CC(C(C)=O)=CC(OC)=C1O
- O2 (MNXM735438; chebi:15379), O2, charge 0, SMILES O=O
- Acceptor (MNXM8975; keggC:C00028)
- H2O (WATER; mnx:WATER), H2O, charge 0, SMILES [H]O[H]
EC numbers: 1.10.3.2 (laccase)

The same reaction in each source database:
- SABIO-RK 15784: O2 + Acetosyringone = 2 H2O + Oxidized donor
